Reaction: 4-methylbenzaldehyde + NADPH = NADP(+) + toluene
Not balanced or not checked.
Compounds:
- 4-methylbenzaldehyde (MNXM4077; chebi:28617), C8H8O, charge 0, SMILES CC1=CC=C(C=O)C=C1
- NADPH (MNXM738702; chebi:57783), C21H26N7O17P3, charge -4, SMILES NC(=O)C1=CN([C@@H]2O[C@H](COP(=O)([O-])OP(=O)([O-])OC[C@H]3O[C@@H](N4C=NC5=C4N=CN=C5N)[C@H](OP(=O)([O-])[O-])[C@@H]3O)[C@@H](O)[C@H]2O)C=CC1
- NADP(+) (MNXM5; chebi:58349), C21H25N7O17P3, charge -3, SMILES NC(=O)C1=CC=C[N+]([C@@H]2O[C@H](COP(=O)([O-])OP(=O)([O-])OC[C@H]3O[C@@H](N4C=NC5=C4N=CN=C5N)[C@H](OP(=O)([O-])[O-])[C@@H]3O)[C@@H](O)[C@H]2O)=C1
- toluene (MNXM889; chebi:17578), C7H8, charge 0, SMILES CC1=CC=CC=C1

The same reaction in each source database:
- SABIO-RK: H+ + NADPH + 4-Tolualdehyde = NADP+ + Toluene

Names: alcohol dehydrogenase (NADP(+))
EC numbers: 1.1.1.2 (alcohol dehydrogenase (NADP(+)))
Source identifiers: SABIO-RK 6901
MetaNetX MNXR133039
